SIRT6 in Aging, Metabolism, Inflammation and Cardiovascular Diseases
SIRT6 in Aging, Metabolism, Inflammation and Cardiovascular Diseases. Zhenyang Guo, et al. Aging Dis. 2022 Dec 1;13(6):1787-1822. PMC9662279, F5

The roles played by SIRT6 in the regulation of oxidative stress and inflammation. (A) Oxidative stress: SIRT6 deacetylates H3K56 at the promoter of Nrf2 target genes and is a bridge that recruits the NRF2-RNAP II transcription complex, thereby upregulating antioxidant enzyme expression. Furthermore, in response to oxidative stress, SIRT6 mono-ADP-ribosylates BAF170 at K312 to promote the recruitment of the SWI/SNF complex to the promoter region of HO-1, facilitating chromatin loop formation at the HO-1 locus to reduce the total physical volume between the enhancer and transcription start site. On the promoter of Mt1/2, SIRT6 physically interacts with and deacetylates Mtf1, coactivating the transcription of Mt1 and Mt2 to boost cell defenses against reactive oxygen species (ROS). Moreover, increased Mt1 and Mt2 levels promote the GSH-GSSH system to counteract oxidative stress. SIRT6 deacetylates NAMPT at K53 to promote its activity, increasing cellular NAD+ and NADPH levels, which confers cell resistance against oxidative stress damage. Increased NAD+ levels also upregulate SIRT6 deacetylase activity. (B) Inflammation: Through deacetylating H3K9 on the promoter of NF-κB target genes, SIRT6 prevents the binding of RelA to chromatin, repressing proinflammatory factor expression. In addition, SIRT6 directly interacts with and deacetylates RelA at K310, which restricts its DNA binding activity, terminating NF-κB signaling. Under TNF-α stimulation, IκBα is phosphorylated, subsequently ubiquitinated and eventually degraded, which leads to the translocation of NF-κB (RelA/p50) to the nucleus, where it binds to target gene promoters and regulates their expression. Moreover, TNF-α-induced activation of NF-κB activates SIRT6, which in turn deacetylates the E3 ubiquitin ligase SKP2 at K73 and K77, resulting in subsequent phosphorylation of SKP2. These modifications enhance the stability and nuclear content of SKP2, contributing to SKP2-mediated monoubiquitination of Suv39h1 and subsequent Suv39h1 release from the promoter of IκBα. Then, the H3K9 demethylation rate is increased, and H3S10 is phosphorylated by IKKα on the IκBα promoter, eventually promoting the transcription of IκBα. The product of SIRT6-mediated deacetylation OAADPr and its derivative ADPr activate TRPM2 to promote Ca2+ influx, thereby promoting TNF-α and IL-8 expression through the calcineurin-nuclear factor of activated T cells (NFAT) pathway. SIRT6 promotes TNF-α secretion by removing the fatty acyl groups from K19/20. SIRT6 upregulates TNF-α mRNA translation efficiency.

Text mining of the figure suggests these Homo sapiens genes: MTF1, SIRT6, SKP2, TNF, NAMPT, RELA, TRPM2
